Reaction: NADH + (+)-artemisinic aldehyde = (2-trans,6-cis)-farnesol + NAD(+)
Not balanced or not checked.
Compounds:
- NADH (MNXM10; chebi:57945), C21H27N7O14P2, charge -2, SMILES NC(=O)C1=CN([C@@H]2O[C@H](COP(=O)([O-])OP(=O)([O-])OC[C@H]3O[C@@H](N4C=NC5=C4N=CN=C5N)[C@H](O)[C@@H]3O)[C@@H](O)[C@H]2O)C=CC1
- (+)-artemisinic aldehyde (MNXM8320; chebi:64688), C15H22O, charge 0, SMILES C=C(C=O)[C@@H]1CC[C@@H](C)[C@@H]2CCC(C)=C[C@@H]21
- (2-trans,6-cis)-farnesol (MNXM30559; chebi:35966), C15H26O, charge 0, SMILES CC(C)=CCC/C(C)=C\CC/C(C)=C/CO
- NAD(+) (MNXM8; chebi:57540), C21H26N7O14P2, charge -1, SMILES NC(=O)C1=CC=C[N+]([C@@H]2O[C@H](COP(=O)([O-])OP(=O)([O-])OC[C@H]3O[C@@H](N4C=NC5=C4N=CN=C5N)[C@H](O)[C@@H]3O)[C@@H](O)[C@H]2O)=C1

The same reaction in each source database:
- ModelSEED: NAD + (2E,6Z)-3,7,11-trimethyldodeca-2,6,10-trien-1-ol = NADH + 3 H+ + artemisinic aldehyde

Names: alcohol dehydrogenase [NAD(P)+]; ALCOHOL-DEHYDROGENASE-NADP+-RXN.c.metaexp.CPD-7557_CPD-9102_NAD_NADH; alcohol dehydrogenase [NAD(P)]; alcohol:NAD(P)+ oxidoreductase; aldehyde reductase (NADPH/NADH); retinal reductase; alcohol dehydrogenase [NAD(P)(+)]
EC numbers: 1.1.1.71 (alcohol dehydrogenase [NAD(P)(+)])
Source identifiers: ModelSEED rxn36087
MetaNetX MNXR181420
